Pathway figure: Metabolic and Network Pharmacological Analyses of the Therapeutic Effect of Grona styracifolia on Calcium Oxalate-Induced Renal Injury
Paper: Metabolic and Network Pharmacological Analyses of the Therapeutic Effect of Grona styracifolia on Calcium Oxalate-Induced Renal Injury. Wei Chen, et al. Front Pharmacol. 2021;12:652989. PMC8267468, F6

Caption: Metabolic pathway network related to oxalate crystal-induced kidney injury. The levels of metabolites in the oxalate group compared with those in the control group are labeled in red (up-regulated) and blue (down-regulated).
